# KLRC2+KLRD1
Organism: Homo sapiens

Ligands in cell-cell communication lists:
- HLA-E (HLA class I histocompatibility antigen, alpha chain E): listed by CellChatDB (via LIANA), CellPhoneDB (via LIANA), Cellinker (via LIANA), LIANA consensus, OmniPath ligrecextra; PMID 9486650, 24223577, 28484462, 15771571, 15728498